Pathway: 1,6-anhydro-N-acetylmuramate degradation
Organism: Shewanella putrefaciens (strain CN-32 / ATCC BAA-453)

Class: Amino-sugar metabolism

Member: Anhydro-N-acetylmuramic acid kinase, gene anmK (Sputcn32_1126), UniProt A4Y4H1, EC 2.7.1.170
  1,6-anhydro-N-acetyl-beta-muramate + ATP + H2O = N-acetyl-D-muramate 6-phosphate + ADP + H(+) [RHEA:24952]
  Function: Catalyzes the specific phosphorylation of 1,6-anhydro-N-acetylmuramic acid (anhMurNAc) with the simultaneous cleavage of the 1,6-anhydro ring, generating MurNAc-6-P. Is required for the utilization of anhMurNAc either imported from the medium or derived from its own cell wall murein, and thus plays a role in cell wall recycling.
  Evidence for the pathway: by sequence model
